Pathway: UMP biosynthesis via de novo pathway
Organism: Saccharomyces cerevisiae (strain ATCC 204508 / S288c) (Baker's yeast)

Class: Pyrimidine metabolism

Member: Dihydroorotate dehydrogenase (fumarate), gene URA1 (YKL216W), UniProt P28272, EC 1.3.98.1
  (S)-dihydroorotate + fumarate = orotate + succinate [RHEA:30059] PMID:15196933
  Cofactors: FMN
  Regulation: The activity is independent of the presence of oxygen.
  Location: Cytoplasm
  Function: Catalyzes the conversion of dihydroorotate to orotate with fumarate as the electron acceptor. Molecular oxygen can replace fumarate in vitro. Does not use oxaloacetate or NAD or NADP as electron acceptors.

Sub-pathway: (S)-dihydroorotate from bicarbonate
Step 1 of 3: Multifunctional protein URA2, gene URA2 (YJL130C), UniProt P07259, EC 6.3.5.5, 3.5.1.2, 6.3.4.16, 2.1.3.2
  hydrogencarbonate + L-glutamine + 2 ATP + H2O = carbamoyl phosphate + L-glutamate + 2 ADP + phosphate + 2 H(+) [RHEA:18633] PMID:182284, PMID:237624, PMID:5552824, PMID:5856369
  L-glutamine + H2O = L-glutamate + NH4(+) [RHEA:15889] PMID:5856369
  hydrogencarbonate + NH4(+) + 2 ATP = carbamoyl phosphate + 2 ADP + phosphate + 2 H(+) [RHEA:18029] PMID:237624, PMID:3281587, PMID:5856369
  carbamoyl phosphate + L-aspartate = N-carbamoyl-L-aspartate + phosphate + H(+) [RHEA:20013] PMID:4575349, PMID:5552824, PMID:6354093
  Cofactors: Mg(2+), Mn(2+)
  Regulation: Both CPSase and ATCase activities are feedback inhibited by the end product UTP.
  Location: Cytoplasm
  Evidence for the pathway: curator inference (PMID:5856369)
Step 2 of 3: Multifunctional protein URA2, gene URA2 (YJL130C), UniProt P07259, EC 6.3.5.5, 3.5.1.2, 6.3.4.16, 2.1.3.2
  hydrogencarbonate + L-glutamine + 2 ATP + H2O = carbamoyl phosphate + L-glutamate + 2 ADP + phosphate + 2 H(+) [RHEA:18633] PMID:182284, PMID:237624, PMID:5552824, PMID:5856369
  L-glutamine + H2O = L-glutamate + NH4(+) [RHEA:15889] PMID:5856369
  hydrogencarbonate + NH4(+) + 2 ATP = carbamoyl phosphate + 2 ADP + phosphate + 2 H(+) [RHEA:18029] PMID:237624, PMID:3281587, PMID:5856369
  carbamoyl phosphate + L-aspartate = N-carbamoyl-L-aspartate + phosphate + H(+) [RHEA:20013] PMID:4575349, PMID:5552824, PMID:6354093
  Cofactors: Mg(2+), Mn(2+)
  Regulation: Both CPSase and ATCase activities are feedback inhibited by the end product UTP.
  Location: Cytoplasm
  Function: Multifunctional protein that encodes the first 2 enzymatic activities of the de novo pyrimidine pathway: carbamoylphosphate synthetase (CPSase; EC 6.3.5.5) and aspartate transcarbamylase (ATCase; EC 2.1.3.2). The CPSase-function is accomplished in 2 steps, by a glutamine-dependent amidotransferase activity (GATase) that binds and cleaves glutamine to produce ammonia, followed by an ammonium-dependent carbamoyl phosphate synthetase, which reacts with the ammonia, hydrogencarbonate and ATP to form carbamoyl phosphate. The endogenously produced carbamoyl phosphate is sequestered and channeled to the ATCase active site. ATCase then catalyzes the formation of carbamoyl-L-aspartate from L-aspartate and carbamoyl phosphate.
  Evidence for the pathway: curator inference (PMID:5856369)
Step 3 of 3: Dihydroorotase, gene URA4 (YLR420W), UniProt P20051, EC 3.5.2.3
  N-carbamoyl-L-aspartate + H(+) => (S)-dihydroorotate + H2O [RHEA:24296] PMID:2897615
  Cofactors: Zn(2+)
  Function: Catalyzes the conversion of ureidosuccinic acid (USA) to dihydroorotate, the third step of the de novo pyrimidine biosynthetic pathway.
  Evidence for the pathway: curator inference (PMID:2897615)

Sub-pathway: UMP from orotate
Step 1 of 2: Orotate phosphoribosyltransferase 2, gene URA10 (YMR271C), UniProt P30402, EC 2.4.2.10
  orotate + 5-phospho-alpha-D-ribose 1-diphosphate => orotidine 5'-phosphate + diphosphate [RHEA:10380] PMID:2182197
  Function: Catalyzes the transfer of a ribosyl phosphate group from 5-phosphoribose 1-diphosphate to orotate, leading to the formation of orotidine monophosphate (OMP).
  Evidence for the pathway: curator inference (PMID:2182197)
Step 1 of 2: Orotate phosphoribosyltransferase 1, gene URA5 (YML106W), UniProt P13298, EC 2.4.2.10
  orotidine 5'-phosphate + diphosphate = orotate + 5-phospho-alpha-D-ribose 1-diphosphate [RHEA:10380]
  Function: Catalyzes the transfer of a ribosyl phosphate group from 5-phosphoribose 1-diphosphate to orotate, leading to the formation of orotidine monophosphate (OMP).
Step 2 of 2: Orotidine 5'-phosphate decarboxylase, gene URA3 (YEL021W), UniProt P03962, EC 4.1.1.23
  orotidine 5'-phosphate + H(+) = UMP + CO2 [RHEA:11596]
